# neutral amino acid transport system ATP-binding protein
KEGG ortholog K11958
Symbol: natE

Pathways
ABC transporters (map02010)

Functional classification
KEGG Orthology (KO) > Brite Hierarchies > Protein families: signaling and cellular processes > Transporters
Transporters > ABC transporters, prokaryotic type > Phosphate and amino acid transporters > Neutral amino acid transporter

Genes in model organisms
Synechocystis sp. PCC 6803: livF

Cross-references
COG: COG0410
TC: 3.A.1.4.2 3.A.1.4.6

References
Quintero MJ et al. Identification of genes encoding amino acid permeases by inactivation of selected ORFs from the Synechocystis genomic sequence. Genome Res 11:2034-40 (2001) doi:10.1101/gr.196301
Picossi S et al. ABC-type neutral amino acid permease N-I is required for optimal diazotrophic growth and is repressed in the heterocysts of Anabaena sp. strain PCC 7120. Mol Microbiol 57:1582-92 (2005) doi:10.1111/j.1365-2958.2005.04791.x
